2,2-bis(3-chloro-4-hydroxyphenyl)propane
Homo sapiens, Comparative Toxicogenomics Database, MeSH C497827

2,2-bis(3-chloro-4-hydroxyphenyl)propane binds to protein:
- ESR1, ESR2 (PMID 15596252)
